# Zur regulon

Organism: Chromohalobacter salexigens DSM 3043
Source: RegPrecise 3
Regulator type: Transcription factor
Regulation mode: repressor
Size: 6 genes in 4 operons
Method: comparative genomics reconstruction; positions are relative to the first gene's start codon

Regulated operons:
Operon zinT
  Site: AGAAAGATATGTTATAACGTATT at -70 (score 5.3)
  zinT (Csal_0187): Candidate zinc-binding lipoprotein ZinT
Operon znuA
  Site: TATATGTTATAACATAACTCTTT at -63 (score 5.9)
  znuA (Csal_0188): Zinc ABC transporter, periplasmic-binding protein ZnuA
Operon znuC-znuB
  Site: AAAGAGTTATGTTATAACATATA at -56 (score 5.9)
  znuC (Csal_0189): Zinc ABC transporter, ATP-binding protein ZnuC
  znuB (Csal_0190): Zinc ABC transporter, inner membrane permease protein ZnuB
Operon yciC-folE2
  Site: AGAATGTTATGGTATAACATATC at -90 (score 5.9)
  yciC (Csal_0192): Putative metal chaperone, GTPase of COG0523 family
  folE2 (Csal_0191): GTP cyclohydrolase I (EC 3.5.4.16) type 2

Biological process: Zinc homeostasis
Effector: Zinc ion, (Zn2+)
Regulator family: FUR
Regulator locus tag: Csal_1882
Regulog: Zur - Oceanospirillales/Alteromonadales
